# The Brain Acid-soluble Protein Channel (BASP1 Channel) Family (TC 1.A.71)

Transporter Classification Database family. Class 1: Channels/Pores; subclass 1.A: α-Type Channels.

BASP1 (also known as CAP-23 and NAP-22) is a brain abundant myristoylated protein localized at the inner surface of the presynaptic plasma membrane. Emerging evidence suggests that BASP1 is critically involved in various cellular processes, in particular, in the accumulation of phosphatidylinositol-4,5-diphosphate (PIP(2)) in lipid raft microdomains. Ostroumova et al. (2011) showed that BASP1 forms heterogeneously-sized oligomers and higher aggregates with an outward similarity to oligomers and protofibrils of amyloid proteins. BASP1 induces single channel currents across negatively-charged planar lipid bilayers. In this respect, BASP1 channels are similar to amyloid protein channels. BASP1 channels exhibit multiple conductance levels, in the range 10-3000 pS, with the most frequently observed conductance state of approximately 50 pS. The channels demonstrate a linear current-voltage relationship with voltage-independent kinetics of opening and closing. Their K+ to Cl- permeability ratio is approximately 14, showing that BASP1 channels are cation-selective. The ion channel activity of BASP1 is in accordance with the pore-like structure of BASP1 oligomers observed by electron microscopy on a lipid monolayer. Neuronal protein GAP-43, which is functionally related to BASP1 and also forms oligomers, elicited no ion channel currents under the conditions used.

The generalized reaction catalyzed by BASP1 is:

ions (in) %u21CC ions(out) (cation-selective)